Four families of folate-independent methionine synthases
Four families of folate-independent methionine synthases. Morgan N. Price, et al. PLoS Genet. 2021 Feb;17(2):e1009342. PMC7857596, F2

Steps that are absent from D. mccartyi are shown with a red x.
